A KEGG ortholog group

Reactions catalysed:
- UDP-N-acetyl-D-glucosamine + nLc6Cer <=> UDP + G00077 (R06189)

Pathways:
- Glycosphingolipid biosynthesis - lacto and neolacto series (map00601)
- Metabolic pathways (map01100)

Diseases:
- Adult i phenotype (H01013)
- Cataract (H01202)

Functional classification:
- KEGG Orthology (KO) > Brite Hierarchies > Protein families: metabolism > Glycosyltransferases
- Enzymes > 2. Transferases > 2.4  Glycosyltransferases > 2.4.1  Hexosyltransferases > 2.4.1.150  this ortholog
- Glycosyltransferases > Glycan extension > I antigen
- Glycosyltransferase reactions [br08203.html] > N-Acetylglucosaminyltransferase reactions

The ortholog described above: N-acetyllactosaminide beta-1,6-N-acetylglucosaminyltransferase
KEGG ortholog K00742
Symbol: GCNT2
EC: 2.4.1.150

Genes in model organisms:
- Homo sapiens (human): GCNT2
- Mus musculus (house mouse): Gcnt2
- Rattus norvegicus (rat): 102549059, Gcnt2

Cross-references:
- GO: 0008109
- CAZy: GT14

References:
- Bierhuizen MF et al. Expression of the developmental I antigen by a cloned human cDNA encoding a member of a beta-1,6-N-acetylglucosaminyltransferase gene family. Genes Dev 7:468-78 (1993) PMID:8449405
